eupafolin
Rattus norvegicus, Comparative Toxicogenomics Database, MeSH C503624

Interactions in context:
- eupafolin inhibits the reaction [[Streptozocin co-treated with Niacinamide] results in decreased phosphorylation of AKT1 protein] (PMID 37566541)
- eupafolin inhibits the reaction [[Streptozocin co-treated with Niacinamide] results in decreased expression of CAT protein] (PMID 37566541)
- eupafolin inhibits the reaction [[Streptozocin co-treated with Niacinamide] results in increased expression of INS1 protein] (PMID 37566541)
- eupafolin inhibits the reaction [[Streptozocin co-treated with Niacinamide] results in decreased expression of INSR protein] (PMID 37566541)
- eupafolin inhibits the reaction [[Streptozocin co-treated with Niacinamide] results in decreased expression of IRS2 protein] (PMID 37566541)
- eupafolin inhibits the reaction [[Streptozocin co-treated with Niacinamide] results in decreased expression of PPARG protein] (PMID 37566541)
- eupafolin inhibits the reaction [[Streptozocin co-treated with Niacinamide] results in decreased expression of SLC2A4 protein] (PMID 37566541)

Effects on cell and tissue processes:
- eupafolin inhibits the reaction [[[Streptozocin co-treated with Niacinamide] affects cholesterol metabolic process] which results in increased abundance of Cholesterol], in Serum (PMID 37566541)
- eupafolin inhibits the reaction [[[Streptozocin co-treated with Niacinamide] affects detection of oxidative stress] which results in decreased abundance of Glutathione], in Liver (PMID 37566541)
- eupafolin inhibits the reaction [[[Streptozocin co-treated with Niacinamide] affects detection of oxidative stress] which results in increased abundance of Thiobarbituric Acid Reactive Substances], in Liver (PMID 37566541)
- eupafolin inhibits the reaction [[[Streptozocin co-treated with Niacinamide] affects glycogen metabolic process] which results in decreased abundance of Glycogen], in Liver (PMID 37566541)
- eupafolin inhibits the reaction [[[Streptozocin co-treated with Niacinamide] affects triglyceride metabolic process] which results in increased abundance of Triglycerides], in Serum (PMID 37566541)
